Regulon: DVU0379 regulon
Species: Desulfovibrio vulgaris Hildenborough
Database: RegPrecise 3
Biological process: Uranium reduction
Regulator family: CRP
Regulator locus tag: DVU0379
Regulog: DVU0379 - Desulfovibrionales
Regulator type: Transcription factor
Size: 8 genes in 1 operons
Method: comparative genomics reconstruction; positions are relative to the first gene's start codon

Regulated operons:
Operon nhaC-1-DVU0380-DVU0379-DVU0378-trxB-DVU0376-DVU0375-DVU0374
  Site: CTGTTGCGGGTGCAACCG at -163 (score 6.2)
  nhaC-1 (DVU0381): Na+/H+ antiporter NhaC
  DVU0380: sulfatase, putative
  DVU0379: transcriptional regulator, Crp/Fnr family
  DVU0378: Thioredoxin domain protein
  trxB (DVU0377): Thioredoxin reductase (EC 1.8.1.9)
  DVU0376: hypothetical protein
  DVU0375: Glu/Leu/Phe/Val dehydrogenase family protein
  DVU0374: Indolepyruvate oxidoreductase subunit IorA (EC 1.2.7.8) / Indolepyruvate oxidoreductase subunit IorB (EC 1.2.7.8)
